Pathway figure: Penicillin biosynthesis cluster: pcbAB coding for ACVS, pcbC coding for IPNS, and penDE coding for IAT
Paper: Increased Penicillin Production in Penicillium chrysogenum Production Strains via Balanced Overexpression of Isopenicillin N Acyltransferase. Stefan S. Weber, et al. Appl Environ Microbiol. 2012 Oct;78(19):7107-7113. PMC3457468, F1

Caption: (A) Penicillin biosynthesis cluster: pcbAB coding for ACVS, pcbC coding for IPNS, and penDE coding for IAT. (B) Schematic representation of the penicillin biosynthetic pathway; the names of the enzymes and their corresponding genes are indicated next to the arrows.
